Regulon: Crp regulon
Species: Gardnerella vaginalis 409-05
Database: RegPrecise 3
Biological process: Tricarboxylic acid cycle; Energy metabolism
Regulator family: CRP
Regulator locus tag: HMPREF0424_0303
Regulog: Crp - Bifidobacteriaceae
Regulator type: Transcription factor
Size: 7 genes in 4 operons
Method: comparative genomics reconstruction; positions are relative to the first gene's start codon

Regulated operons:
- gnd. Site: AAATGTAATTTATTTCACAAAA at -215 (score 4.8). Genes: gnd (HMPREF0424_0180): 6-phosphogluconate dehydrogenase, decarboxylating (EC 1.1.1.44).
- nrdH-nrdI-nrdE. Site: TTTTGTGAAATAAATTACATTT at -232 (score 5). Genes: nrdH (HMPREF0424_0179): Glutaredoxin-like protein NrdH, required for reduction of Ribonucleotide reductase class Ib; nrdI (HMPREF0424_0178): Ribonucleotide reduction protein NrdI; nrdE (HMPREF0424_0177): Ribonucleotide reductase of class Ib (aerobic), alpha subunit (EC 1.17.4.1).
- pflB-pflA. Site: AAATGTGATATATTTCACTAGA at -119 (score 5.3). Genes: pflB (HMPREF0424_0886): Pyruvate formate-lyase (EC 2.3.1.54); pflA (HMPREF0424_0885): Pyruvate formate-lyase activating enzyme (EC 1.97.1.4).
- adh. Site: AATTGTGACTTGTATCACATAT at -96 (score 5.8). Genes: adh (HMPREF0424_0254): Alcohol dehydrogenase (EC 1.1.1.1); Acetaldehyde dehydrogenase (EC 1.2.1.10).
